bluR
Escherichia coli K-12 MG1655, RegulonDB 14.5

Location: 1213328-1214059, reverse strand
Promoter sequences: the transcription start is the capital letter

Genes in order:
1. bluR (b1162): DNA-binding transcriptional repressor BluR

Transcription units:
- bluR, from promoter bluRp (sigma70), start -54 from bluR, sequence tcatccaatttagctgaaatcttatttatactttgtacaattttagcgtatattgtacaaAgtattattgggtcgtgtaca. Weak evidence.
